Pathway figure: AHR and its signaling pathway
Paper: The aryl hydrocarbon receptor and the gut–brain axis. Andreia Barroso, et al. Cell Mol Immunol. 2021 Feb;18(2):259-268. PMC8027889, Fig. 1
Candidate Homo sapiens genes, from OCR of the figure and alias matching: AHR, AIP, SRC, AHRR, ARNT, CYP1B1, CYP1A2, IDO1

Caption: AHR and its signaling pathway. A Schematic representation of AHR protein domains. B The AHR signaling pathway. The inactive form of AHR is localized in the cytosol in a complex composed of HSP90, AIP, p23, and c-SRC. AHR agonists induce conformational changes in AHR that result in its translocation to the nucleus. In the nucleus, AHR interacts with ARNT, and the heterodimer is responsible for the transcription of XRE-containing genes. Notes: (AHR) aryl hydrocarbon receptor, (N) N terminal motif, (C) C terminal motif, (NLS) nuclear localization signal, (bHLH) basic-helix loop helix, (PAS) Per-Arnt-Sim, (Q-rich) glutamine rich, (HSP90) heat shock protein 90, (AIP) AHR-interacting protein, (XRE) xenobiotic responsive elements, (AHRR) AHR repressor, (CYP) cytochrome P450, (IDO) indoleamine 2,3-dioxygenase
